Organism: Mus musculus

Ligands in cell-cell communication lists:
- Cort (Cortistatin): listed by Baccin 2020, Cain 2020, CellChatDB v2, CellTalkDB, ConnectomeDB2025, LIANA mouse consensus, NeuronChatDB, NicheNet v1, Skelly 2018, Yuzwa 2016; SOMATOSTATIN signalling; secreted signaling; KEGG: mmu04080; Neuropeptide; inferred from the human pair; secreted ligand; curators' verdict: not expressed; PMID 12145348, 9125122, 9650799, 11011067, 10598788, 9205124
- Sst (Somatostatin): listed by Baccin 2020, Cain 2020, CellChatDB v2, CellTalkDB, ConnectomeDB2025, LIANA mouse consensus, NeuronChatDB, NicheNet v1, Skelly 2018, Yuzwa 2016; SOMATOSTATIN signalling; secreted signaling; KEGG: mmu04080; Neuropeptide; inferred from the human pair; secreted ligand; curators' verdict: not expressed; PMID 10433861, 15333679, 35739238, 8769372, 9784130, 9650799, 10598788, 9600011, 7988476, 11520208, 9724791, 8100352
- Agt (Angiotensinogen): listed by NicheNet v1; predicted
- Anxa1 (Annexin A1): listed by NicheNet v1; predicted
- Apln (Apelin): listed by NicheNet v1; predicted
- App (Amyloid-beta precursor protein): listed by NicheNet v1; predicted
- C3 (Complement C3): listed by NicheNet v1; predicted
- Ccl19 (C-C motif chemokine 19): listed by NicheNet v1; predicted
- Ccl20 (C-C motif chemokine 20): listed by NicheNet v1; predicted
- Ccl21a (C-C motif chemokine 21a): listed by NicheNet v1; predicted
- Ccl25 (C-C motif chemokine 25): listed by NicheNet v1; predicted
- Ccl28 (C-C motif chemokine 28): listed by NicheNet v1; predicted
- Ccl5 (C-C motif chemokine 5): listed by NicheNet v1; predicted
- Cxcl1 (Growth-regulated alpha protein): listed by NicheNet v1; predicted
- Cxcl10 (C-X-C motif chemokine 10): listed by NicheNet v1; predicted
- Cxcl11 (C-X-C motif chemokine 11): listed by NicheNet v1; predicted
- Cxcl12 (Stromal cell-derived factor 1): listed by NicheNet v1; predicted
- Cxcl13 (C-X-C motif chemokine 13): listed by NicheNet v1; predicted
- Cxcl16 (C-X-C motif chemokine 16): listed by NicheNet v1; predicted
- Cxcl2 (C-X-C motif chemokine 2): listed by NicheNet v1; predicted
- Cxcl5 (C-X-C motif chemokine 5): listed by NicheNet v1; predicted
- Cxcl9 (C-X-C motif chemokine 9): listed by NicheNet v1; predicted
- Gal (Galanin peptides): listed by NicheNet v1; predicted
- Gm13306: listed by NicheNet v1; predicted
- Hc: listed by NicheNet v1; predicted
- Hebp1 (Heme-binding protein 1): listed by NicheNet v1; predicted
- Insl5 (Insulin-like peptide INSL5): listed by NicheNet v1; predicted
- Kng1 (Kininogen-1): listed by NicheNet v1; predicted
- Nms (Neuromedin-S): listed by NicheNet v1; predicted
- Nmu (Neuromedin-U): listed by NicheNet v1; predicted
- Npb (Neuropeptide B): listed by NicheNet v1; predicted
- Npw: listed by NicheNet v1; predicted
- Npy (Pro-neuropeptide Y): listed by NicheNet v1; predicted
- Pdyn (Proenkephalin-B): listed by NicheNet v1; predicted
- Penk (Proenkephalin-A): listed by NicheNet v1; predicted
- Pf4 (Platelet factor 4): listed by NicheNet v1; predicted
- Pmch (Pro-MCH): listed by NicheNet v1; predicted
- Pnoc (Prepronociceptin): listed by NicheNet v1; predicted
- Pomc (Pro-opiomelanocortin): listed by NicheNet v1; predicted
- Ppbp: listed by NicheNet v1; predicted
- Ppy (Pancreatic polypeptide prohormone): listed by NicheNet v1; predicted
- Pyy (Peptide YY): listed by NicheNet v1; predicted
- Rln3 (Relaxin-3): listed by NicheNet v1; predicted
- Saa1 (Serum amyloid A-1 protein): listed by NicheNet v1; predicted

Receptor: Sstr4
Protein name: Somatostatin receptor type 4